A drug

Properties:
- Source: Triticum sativum, Triticum, Vigna angularis, Prunus armeniaca, Artemisia apiacea, Xanthium strumarium, Persicaria hydropiper
- Component: Essential oil, Glucosides, Fatty oils, Amylase, Protease

Efficacy:
- Digestant, Stomachic

The drug described above: Medicated leaven
KEGG drug D09146

Classification:
- Therapeutic category of drugs in Japan > 5  Crude drugs and Chinese medicine formulations > 51  Crude drugs > 510  Crude drugs > 5100  Crude drugs
- Risk category of Japanese OTC drugs > Third-class OTC drugs > Crude drugs > Medicated leaven
- Traditional Chinese Medicine in Japan > Crude drugs > Stomachic and antidiarrheal drugs > Stomachic and antidiarrheal drugs
- Crude drugs > Others > Mixtures

Comment:
- Mixed, compressed, shaped, and fermented for several days Poaceae (grass family) rice malt (or wheat), Fabaceae (pea family) azuki bean, Rosaceae (rose family) Prunus armeniaca seed, Asteraceae (daisy family) Artemisia apiacea juice, Asteraceae (daisy family) Xanthium strumarium juice, and Polygonaceae (buckwheat family) Persicaria hydropiper juice (dried)
- Therapeutic category: 5100
- Product: D09146<JP>

Cross-references:
- PubChem: 96025826
